Peptidoglycan biosynthesis in Xanthomonas oryzae pv. oryzae (strain KACC10331 / KXO85)

Class: Cell wall biogenesis

Member: Probable peptidoglycan glycosyltransferase FtsW, gene ftsW (XOO3827), UniProt Q5GW40, EC 2.4.99.28
  [GlcNAc-(1->4)-Mur2Ac(oyl-L-Ala-gamma-D-Glu-L-Lys-D-Ala-D-Ala)](n)-di-trans,octa-cis-undecaprenyl diphosphate + beta-D-GlcNAc-(1->4)-Mur2Ac(oyl-L-Ala-gamma-D-Glu-L-Lys-D-Ala-D-Ala)-di-trans,octa-cis-undecaprenyl diphosphate = [GlcNAc-(1->4)-Mur2Ac(oyl-L-Ala-gamma-D-Glu-L-Lys-D-Ala-D-Ala)](n+1)-di-trans,octa-cis-undecaprenyl diphosphate + di-trans,octa-cis-undecaprenyl diphosphate + H(+) [RHEA:23708]
  Location: Cell inner membrane; Multi-pass membrane protein
  Evidence for the pathway: by sequence model
Member: Phospho-N-acetylmuramoyl-pentapeptide-transferase, gene mraY (XOO3828), UniProt Q5GW39, EC 2.7.8.13
  UDP-N-acetyl-alpha-D-muramoyl-L-alanyl-gamma-D-glutamyl-meso-2,6-diaminopimeloyl-D-alanyl-D-alanine + di-trans,octa-cis-undecaprenyl phosphate = di-trans,octa-cis-undecaprenyl diphospho-N-acetyl-alpha-D-muramoyl-L-alanyl-D-glutamyl-meso-2,6-diaminopimeloyl-D-alanyl-D-alanine + UMP [RHEA:28386]
  Cofactors: Mg(2+)
  Location: Cell inner membrane; Multi-pass membrane protein
  Function: Catalyzes the initial step of the lipid cycle reactions in the biosynthesis of the cell wall peptidoglycan: transfers peptidoglycan precursor phospho-MurNAc-pentapeptide from UDP-MurNAc-pentapeptide onto the lipid carrier undecaprenyl phosphate, yielding undecaprenyl-pyrophosphoryl-MurNAc-pentapeptide, known as lipid I.
  Evidence for the pathway: by sequence model
Member: Biosynthetic peptidoglycan transglycosylase, gene mtgA (XOO4787), UniProt Q5H1V9, EC 2.4.99.28
  [GlcNAc-(1->4)-Mur2Ac(oyl-L-Ala-gamma-D-Glu-L-Lys-D-Ala-D-Ala)](n)-di-trans,octa-cis-undecaprenyl diphosphate + beta-D-GlcNAc-(1->4)-Mur2Ac(oyl-L-Ala-gamma-D-Glu-L-Lys-D-Ala-D-Ala)-di-trans,octa-cis-undecaprenyl diphosphate = [GlcNAc-(1->4)-Mur2Ac(oyl-L-Ala-gamma-D-Glu-L-Lys-D-Ala-D-Ala)](n+1)-di-trans,octa-cis-undecaprenyl diphosphate + di-trans,octa-cis-undecaprenyl diphosphate + H(+) [RHEA:23708]
  Location: Cell inner membrane; Single-pass membrane protein
  Function: Peptidoglycan polymerase that catalyzes glycan chain elongation from lipid-linked precursors.
  Evidence for the pathway: by sequence model
Member: UDP-N-acetylglucosamine 1-carboxyvinyltransferase, gene murA (XOO1290), UniProt Q5H3C7, EC 2.5.1.7
  phosphoenolpyruvate + UDP-N-acetyl-alpha-D-glucosamine = UDP-N-acetyl-3-O-(1-carboxyvinyl)-alpha-D-glucosamine + phosphate [RHEA:18681]
  Location: Cytoplasm
  Function: Cell wall formation. Adds enolpyruvyl to UDP-N-acetylglucosamine.
  Evidence for the pathway: by sequence model
Member: UDP-N-acetylenolpyruvoylglucosamine reductase, gene murB (XOO2236), UniProt Q5H0N1, EC 1.3.1.98
  UDP-N-acetyl-alpha-D-muramate + NADP(+) = UDP-N-acetyl-3-O-(1-carboxyvinyl)-alpha-D-glucosamine + NADPH + H(+) [RHEA:12248]
  Cofactors: FAD
  Location: Cytoplasm
  Evidence for the pathway: by sequence model
Member: UDP-N-acetylmuramate--L-alanine ligase, gene murC (XOO3825), UniProt Q5GW42, EC 6.3.2.8
  UDP-N-acetyl-alpha-D-muramate + L-alanine + ATP = UDP-N-acetyl-alpha-D-muramoyl-L-alanine + ADP + phosphate + H(+) [RHEA:23372]
  Location: Cytoplasm
  Function: Cell wall formation.
  Evidence for the pathway: by sequence model
Member: UDP-N-acetylmuramoyl-L-alanine--L-glutamate ligase, gene murD2 (XOO1436), UniProt Q5H2Y1, EC 6.3.2.53
  UDP-N-acetyl-alpha-D-muramoyl-L-alanine + L-glutamate + ATP = UDP-N-acetyl-alpha-D-muramoyl-L-alanyl-L-glutamate + ADP + phosphate + H(+) [RHEA:58816]
  Location: Cytoplasm
  Evidence for the pathway: by sequence model
Member: UDP-N-acetylmuramoyl-L-alanyl-D-glutamate--2,6-diaminopimelate ligase, gene murE (XOO3830), UniProt Q5GW37, EC 6.3.2.13
  UDP-N-acetyl-alpha-D-muramoyl-L-alanyl-D-glutamate + meso-2,6-diaminopimelate + ATP = UDP-N-acetyl-alpha-D-muramoyl-L-alanyl-gamma-D-glutamyl-meso-2,6-diaminopimelate + ADP + phosphate + H(+) [RHEA:23676]
  Cofactors: Mg(2+)
  Location: Cytoplasm
  Evidence for the pathway: by sequence model
Member: UDP-N-acetylglucosamine--N-acetylmuramyl-(pentapeptide) pyrophosphoryl-undecaprenol N-acetylglucosamine transferase, gene murG (XOO3826), UniProt Q5GW41, EC 2.4.1.227
  di-trans,octa-cis-undecaprenyl diphospho-N-acetyl-alpha-D-muramoyl-L-alanyl-D-glutamyl-meso-2,6-diaminopimeloyl-D-alanyl-D-alanine + UDP-N-acetyl-alpha-D-glucosamine = di-trans,octa-cis-undecaprenyl diphospho-[N-acetyl-alpha-D-glucosaminyl-(1->4)]-N-acetyl-alpha-D-muramoyl-L-alanyl-D-glutamyl-meso-2,6-diaminopimeloyl-D-alanyl-D-alanine + UDP + H(+) [RHEA:31227]
  Location: Cell inner membrane; Peripheral membrane protein; Cytoplasmic side
  Function: Cell wall formation. Catalyzes the transfer of a GlcNAc subunit on undecaprenyl-pyrophosphoryl-MurNAc-pentapeptide (lipid intermediate I) to form undecaprenyl-pyrophosphoryl-MurNAc-(pentapeptide)GlcNAc (lipid intermediate II).
  Evidence for the pathway: by sequence model
